15-hydroxytestosterone
Oryctolagus cuniculus, Comparative Toxicogenomics Database, MeSH C035390

Effects on cell and tissue processes:
- [Dexamethasone results in increased androgen metabolic process] which results in increased chemical synthesis of 15-hydroxytestosterone, in Lacrimal Apparatus (PMID 16303967)
